carvone
organism not stated, Comparative Toxicogenomics Database, MeSH C006923

Carvone results in decreased susceptibility to protein:
- TNF (PMID 22023385)

Effects on cell and tissue processes:
- carvone results in increased negative regulation of cell population proliferation, in Cells (PMID 30662405)
